PPARG, peroxisome proliferator-activated receptor gamma (Homo sapiens)
============================================================

Lipid-related gene in the LIPID MAPS Proteome Database (LMP001558). Gene ID 5468. UniProt P37231.

Synonyms: CIMT1; GLM1; NR1C3; PPARG1; PPARG2; PPARgamma
Map Location: 3p25
Summary: This gene encodes a member of the peroxisome proliferator-activated receptor (PPAR) subfamily of nuclear receptors. PPARs form heterodimers with retinoid X receptors (RXRs) and these heterodimers regulate transcription of various genes. Three subtypes of PPARs are known: PPAR-alpha, PPAR-delta, and PPAR-gamma. The protein encoded by this gene is PPAR-gamma and is a regulator of adipocyte differentiation. Additionally, PPAR-gamma has been implicated in the pathology of numerous diseases including obesity, diabetes, atherosclerosis and cancer. Alternatively spliced transcript variants that encode different isoforms have been described. [provided by RefSeq, Jul 2008]
Disease: Glioma 1 (GLM1) [MIM
Disease: Lipodystrophy, familial partial, 3 (FPLD3) [MIM
Disease: Note=Defects in PPARG can lead to type 2 insulin- resistant diabetes and hyptertension. PPARG mutations may be associated with colon cancer.
Disease: Obesity (OBESITY) [MIM
Enzyme Regulation: PDPK1 activates its transcriptional activity independently of its kinase activity.
Function: Nuclear receptor that binds peroxisome proliferators such as hypolipidemic drugs and fatty acids. Once activated by a ligand, the nuclear receptor binds to DNA specific PPAR response elements (PPRE) and modulates the transcription of its target genes, such as acyl-CoA oxidase. It therefore controls the peroxisomal beta-oxidation pathway of fatty acids. Key regulator of adipocyte differentiation and glucose homeostasis. ARF6 acts as a key regulator of the tissue-specific adipocyte P2 (aP2) enhancer. Acts as a critical regulator of gut homeostasis by suppressing NF-kappa-B-mediated proinflammatory responses. {ECO
Ptm: O-GlcNAcylation at Thr-84 reduces transcriptional activity in adipocytes.
Ptm: Phosphorylated in basal conditions and dephosphorylated when treated with the ligand. May be dephosphorylated by PPP5C. The phosphorylated form may be inactive and dephosphorylation at Ser- 112 induces adipogenic activity (By similarity).
Similarity: Belongs to the nuclear hormone receptor family. NR1 subfamily.
Similarity: Contains 1 nuclear receptor DNA-binding domain.
Subcellular Location: Nucleus. Cytoplasm. Note=Redistributed from the nucleus to the cytosol through a MAP2K1/MEK1-dependent manner. CCRN4L/NOC enhances its nuclear translocation.
Subunit: Interacts with FOXO1 (acetylated form) (By similarity). Heterodimer with other nuclear receptors, such as RXRA. The heterodimer with the retinoic acid receptor RXRA is called adipocyte-specific transcription factor ARF6. Interacts with NCOA6 coactivator, leading to a strong increase in transcription of target genes. Interacts with coactivator PPARBP, leading to a mild increase in transcription of target genes. Interacts with NOCA7 in a ligand-inducible manner. Interacts with NCOA1 and NCOA2 LXXLL motifs. Interacts with ASXL1, ASXL2, DNTTIP2, FAM120B, MAP2K1/MEK1, NR0B2, PDPK1, PRDM16, PRMT2 and TGFB1I1. Interacts (when activated by agonist) with PPP5C. Interacts with HELZ2 and THRAP3; the interaction stimulates the transcriptional activity of PPARG. Interacts with PER2, the interaction is ligand dependent and blocks PPARG recruitment to target promoters. Interacts with CCRN4L/NOC. {ECO
Tissue Specificity: Highest expression in adipose tissue. Lower in skeletal muscle, spleen, heart and liver. Also detectable in placenta, lung and ovary.
KEGG pathways: AMPK signaling pathway
GO function: activating transcription factor binding (IDA); arachidonic acid binding (ISS); chromatin binding (ISS); DNA binding (IDA); drug binding (IDA); enzyme binding (IPI); ligand-activated sequence-specific DNA binding RNA polymerase II transcription factor activity (IDA); ligand-dependent nuclear receptor transcription coactivator activity (IDA); prostaglandin receptor activity (TAS); retinoid X receptor binding (IDA); RNA polymerase II regulatory region DNA binding (IEA); RNA polymerase II transcription regulatory region sequence-specific DNA binding transcription factor activity involved in positive regulation of transcription (IEA); sequence-specific DNA binding (IEA); sequence-specific DNA binding transcription factor activity (IDA); steroid hormone receptor activity (IEA); transcription regulatory region DNA binding (IDA); zinc ion binding (IEA)
GO process: activation of cysteine-type endopeptidase activity involved in apoptotic process (IDA); brown fat cell differentiation (IEA); cell fate commitment (ISS); cell maturation (IDA); cellular response to insulin stimulus (IMP); cellular response to lithium ion (IEA); epithelial cell differentiation (ISS); fatty acid oxidation (IEA); gene expression (TAS); glucose homeostasis (IMP); G-protein coupled receptor signaling pathway (TAS); heart development (IEA); innate immune response (TAS); lipid homeostasis (TAS); lipid metabolic process (TAS); lipoprotein transport (IDA); long-chain fatty acid transport (ISS); low-density lipoprotein particle receptor biosynthetic process (IDA); monocyte differentiation (IDA); negative regulation of acute inflammatory response (IEA); negative regulation of cell growth (IEA); negative regulation of cholesterol storage (IDA); negative regulation of interferon-gamma-mediated signaling pathway (IMP); negative regulation of macrophage derived foam cell differentiation (IDA); negative regulation of receptor biosynthetic process (IDA); negative regulation of sequestering of triglyceride (IDA); negative regulation of smooth muscle cell proliferation (IDA); negative regulation of telomerase activity (IEA); negative regulation of transcription, DNA-templated (ISS); negative regulation of transcription from RNA polymerase II promoter (IDA); organ regeneration (IEA); peroxisome proliferator activated receptor signaling pathway (IMP); placenta development (ISS); positive regulation of fat cell differentiation (ISS); positive regulation of fatty acid oxidation (IEA); positive regulation of oligodendrocyte differentiation (IEA); positive regulation of sequence-specific DNA binding transcription factor activity (IDA); positive regulation of transcription, DNA-templated (ISS); positive regulation of transcription from RNA polymerase II promoter (IDA); regulation of blood pressure (IMP); regulation of cholesterol transporter activity (IC); regulation of transcription involved in cell fate commitment (ISS); response to caffeine (IEA); response to cold (IEA); response to drug (IEA); response to estrogen (IEA); response to lipid (ISS); response to low-density lipoprotein particle (IDA); response to nutrient (TAS); response to retinoic acid (IDA); response to vitamin A (IEA); signal transduction (IDA); transcription initiation from RNA polymerase II promoter (TAS); white fat cell differentiation (TAS)
GO component: cytosol (ISS); nucleoplasm (TAS); nucleus (IDA)
Domains: Nuclear hormone receptor, ligand-binding; Nuclear hormone receptor, ligand-binding, core; Peroxisome proliferator-activated receptor; Peroxisome proliferator-activated receptor gamma, N-terminal; Peroxisome proliferator-activated receptor, gamma; Steroid hormone receptor; Zinc finger, NHR/GATA-type; Zinc finger, nuclear hormone receptor-type